Pathway: L-arginine biosynthesis
Organism: Leptospira borgpetersenii serovar Hardjo-bovis (strain JB197)

Class: Amino-acid biosynthesis

Sub-pathway: N(2)-acetyl-L-ornithine from L-glutamate
Step 2 of 4: Acetylglutamate kinase, gene argB (LBJ_4096), UniProt Q04NM9, EC 2.7.2.8
  N-acetyl-L-glutamate + ATP = N-acetyl-L-glutamyl 5-phosphate + ADP [RHEA:14629]
  Location: Cytoplasm
  Function: Catalyzes the ATP-dependent phosphorylation of N-acetyl-L-glutamate.
  Evidence for the pathway: by sequence model
Step 3 of 4: N-acetyl-gamma-glutamyl-phosphate reductase, gene argC (LBJ_1343), UniProt Q04T45, EC 1.2.1.38
  N-acetyl-L-glutamate 5-semialdehyde + phosphate + NADP(+) = N-acetyl-L-glutamyl 5-phosphate + NADPH + H(+) [RHEA:21588]
  Location: Cytoplasm
  Function: Catalyzes the NADPH-dependent reduction of N-acetyl-5-glutamyl phosphate to yield N-acetyl-L-glutamate 5-semialdehyde.
  Evidence for the pathway: by sequence model

Sub-pathway: carbamoyl phosphate from bicarbonate
Step 1 of 1: Carbamoyl phosphate synthase small chain, gene carA (LBJ_2119), UniProt Q04R57, EC 6.3.5.5
  hydrogencarbonate + L-glutamine + 2 ATP + H2O = carbamoyl phosphate + L-glutamate + 2 ADP + phosphate + 2 H(+) [RHEA:18633]
  L-glutamine + H2O = L-glutamate + NH4(+) [RHEA:15889]
  Function: Small subunit of the glutamine-dependent carbamoyl phosphate synthetase (CPSase). CPSase catalyzes the formation of carbamoyl phosphate from the ammonia moiety of glutamine, carbonate, and phosphate donated by ATP, constituting the first step of 2 biosynthetic pathways, one leading to arginine and/or urea and the other to pyrimidine nucleotides. The small subunit (glutamine amidotransferase) binds and cleaves glutamine to supply the large subunit with the substrate ammonia.
  Evidence for the pathway: by sequence model

Sub-pathway: L-arginine from L-ornithine and carbamoyl phosphate
Step 2 of 3: Argininosuccinate synthase, gene argG (LBJ_2885), UniProt Q04P84, EC 6.3.4.5
  L-citrulline + L-aspartate + ATP = 2-(N(omega)-L-arginino)succinate + AMP + diphosphate + H(+) [RHEA:10932]
  Location: Cytoplasm
  Evidence for the pathway: by sequence model
Step 3 of 3: Argininosuccinate lyase, gene argH (LBJ_1932), UniProt Q04RM0, EC 4.3.2.1
  2-(N(omega)-L-arginino)succinate = fumarate + L-arginine [RHEA:24020]
  Location: Cytoplasm
  Evidence for the pathway: by sequence model
